Mir670 (MGI:MGI:3629629)
Organism: Mus musculus
Type: Gene Ontology causal activity model

Annotated activities:
- Mir670 acts causally upstream of or within cellular response to leukemia inhibitory factor [expression pattern: PMID 20439489]